A KEGG ortholog group

[Reactions catalysed]
* 2-Naphthoic acid + FADH2 + Oxygen <=> 1-Hydroxy-2-naphthoate + FAD + H2O (R06902)

[Pathways]
* Naphthalene degradation (map00626)
* Microbial metabolism in diverse environments (map01120)

This ortholog is 2-naphthoate monooxygenase.
KEGG ortholog K14586
Symbol: nmoAB

[References]
* Deng D et al. Characterization of two components of the 2-naphthoate monooxygenase system from Burkholderia sp. strain JT1500. FEMS Microbiol Lett 273:22-7 (2007) doi:10.1111/j.1574-6968.2007.00774.x
